Class: transporter

Members:
ABCA1: ABCA1 (ATP binding cassette subfamily A member 1)
ABCA2: ABCA2 (ATP binding cassette subfamily A member 2)
ABCA3: ABCA3 (ATP binding cassette subfamily A member 3)
ABCA4: ABCA4 (ATP binding cassette subfamily A member 4)
ABCA5: ABCA5 (ATP binding cassette subfamily A member 5)
ABCA6: ABCA6 (ATP binding cassette subfamily A member 6)
ABCA7: ABCA7 (ATP binding cassette subfamily A member 7)
ABCA8: ABCA8 (ATP binding cassette subfamily A member 8)
ABCA9: ABCA9 (ATP binding cassette subfamily A member 9)
ABCA10: ABCA10 (ATP binding cassette subfamily A member 10)
ABCA12: ABCA12 (ATP binding cassette subfamily A member 12)
ABCA13: ABCA13 (ATP binding cassette subfamily A member 13)

Target family: ABCA subfamily